Organism: Helicobacter pylori (strain J99 / ATCC 700824) (Campylobacter pylori J99)

Member: Aminodeoxyfutalosine nucleosidase, gene mtnN (jhp_0082), UniProt Q9ZMY2, EC 3.2.2.30, 3.2.2.9
  6-amino-6-deoxyfutalosine + H2O = dehypoxanthine futalosine + adenine [RHEA:33079] PMID:20954236, PMID:22891633
  S-adenosyl-L-homocysteine + H2O = S-(5-deoxy-D-ribos-5-yl)-L-homocysteine + adenine [RHEA:17805] PMID:20954236, PMID:22891633
  S-methyl-5'-thioadenosine + H2O = 5-(methylsulfanyl)-D-ribose + adenine [RHEA:13617] PMID:20954236, PMID:22891633
  5'-deoxyadenosine + H2O = 5-deoxy-D-ribose + adenine [RHEA:29859] PMID:20954236, PMID:22891633
  Regulation: Is inhibited by the transition state analog BuT-DADMe-ImmA. This compound is also able to inhibit H.pylori growth and is more efficient than antibiotics commonly used in ulcer therapy.
  Function: Catalyzes the direct conversion of aminodeoxyfutalosine (AFL) into dehypoxanthine futalosine (DHFL) and adenine via the hydrolysis of the N-glycosidic bond; this reaction seems to represent an essential step in the menaquinone biosynthesis pathway in Helicobacter species. Also catalyzes the hydrolysis of 5'-methylthioadenosine (MTA) to adenine and 5'-methylthioribose. Can also probably use S-adenosylhomocysteine (SAH) as substrate, leading to adenine and S-ribosylhomocysteine. These other activities highlight the tremendous versatility of the enzyme, which also plays key roles in S-adenosylmethionine recycling and in the biosynthesis of the quorum-sensing molecule autoinducer-2.

Pathway: menaquinone biosynthesis (quinol/quinone metabolism) in Helicobacter pylori (strain J99 / ATCC 700824) (Campylobacter pylori J99).
